Kinetic measurements of one enzymatic reaction
Bos taurus: phospholipase D (EC 3.1.4.4). Source: Existence of cytosolic phospholipase D. Identification and comparison with membrane-bound enzyme (PMID 1869526).
  forward direction; tissue lung; pH 6, 37 °C; Km(Phosphatidylcholine) 0.00145 M, concentration(unknown compound) 0.00016 M

Reaction: H2O + Phosphatidylcholine <-> Choline + 1,2-Diacyl-sn-glycerol 3-phosphate (SABIO-RK)